Curated chemical-gene interactions, Comparative Toxicogenomics Database
Organism: Homo sapiens

The compound results in decreased activity of protein:
- CYP1A2, CYP2C19, CYP2C9, CYP2D6 (PMID 33438235)

Compound: rubiadin (MeSH C072500)
